Fgf2 (MGI:MGI:95516)
GO-CAM causal activity model. Organism: Mus musculus.

Annotated activities:
- Fgf2 has fibroblast growth factor receptor binding [GO_REF:0000008]
- Fgf2 has growth factor activity [PMID 15608665]
- Fgf2 acts causally upstream of or within positive regulation of cell differentiation (occurs in inner ear) [PMID 12417662]
- Fgf2 acts causally upstream of or within positive regulation of MAPK cascade [PMID 16339969]
- Fgf2 acts causally upstream of or within positive regulation of cell population proliferation [PMID 15051883, PMID 15509736, PMID 16141225, PMID 9463347]
- Fgf2 acts causally upstream of or within glial cell differentiation [PMID 12878680]
- Fgf2 acts causally upstream of or within substantia nigra development (results in development of substantia nigra) [PMID 17234579]
- Fgf2 acts causally upstream of or within response to axon injury [PMID 16009496]
- Fgf2 acts causally upstream of or within positive regulation of epithelial cell proliferation (occurs in lung) [PMID 17187775]
- Fgf2 acts causally upstream of or within regulation of cell cycle [PMID 9463347]
- Fgf2 acts causally upstream of or within positive regulation of canonical Wnt signaling pathway [PMID 16858399]
- Fgf2 acts causally upstream of or within positive regulation of endothelial cell proliferation [PMID 16291864]
- Fgf2 acts causally upstream of or within positive regulation of angiogenesis [PMID 16648142]
- Fgf2 acts causally upstream of or within positive regulation of ERK1 and ERK2 cascade [PMID 16858399]
- Fgf2 acts causally upstream of or within positive regulation of cerebellar granule cell precursor proliferation [PMID 10027293]
- Fgf2 acts causally upstream of or within fibroblast growth factor receptor signaling pathway [GO_REF:0000008]
- Fgf2 acts causally upstream of or within regulation of retinal cell programmed cell death [PMID 11747369]
- Fgf2 acts causally upstream of or within mammary gland epithelial cell differentiation [PMID 1376141]
- Fgf2 acts causally upstream of or within corticotropin hormone secreting cell differentiation [PMID 9463347]
- Fgf2 acts causally upstream of or within positive regulation of cell differentiation (occurs in future arm mesenchyme) [PMID 15781473]
- Fgf2 acts causally upstream of or within positive regulation of cell fate specification [PMID 18635606]
- Fgf2 acts causally upstream of or within positive regulation of transcription by RNA polymerase II (input Sdc1) [PMID 8898217]
- Fgf2 acts causally upstream of or within positive regulation of transcription by RNA polymerase II [PMID 10391928, PMID 9102311]
- Fgf2 acts causally upstream of or within thyroid-stimulating hormone-secreting cell differentiation (occurs in remnant of Rathke's pouch) [PMID 9463347]
- Fgf2 acts causally upstream of or within positive regulation of endothelial cell migration [PMID 16291864]
- Fgf2 acts causally upstream of or within positive regulation of phosphatidylinositol 3-kinase/protein kinase B signal transduction [PMID 16858399]
- Fgf2 acts causally upstream of or within lung development (results in development of lung) [PMID 15576401]
- Fgf2 acts causally upstream of or within positive regulation of protein phosphorylation [PMID 15608665]
- Fgf2 acts causally upstream of or within negative regulation of cell population proliferation [PMID 10027293, PMID 20570969]
- Fgf2 acts causally upstream of or within positive regulation of gene expression (input Pax9) [PMID 9244299]
- Fgf2 acts causally upstream of or within lung development [PMID 17187775]
- Fgf2 acts causally upstream of or within organ induction [PMID 15576401]
- Fgf2 acts causally upstream of or within positive regulation of osteoblast differentiation [PMID 20570969]
- Fgf2 has protein binding; input Fgfrl1 [PMID 12813049]
- Fgf2 has protein binding; input Fgfr2 [PMID 8393815]
Other statements:
- Fgf2 (located in extracellular region) [GO_REF:0000008]